A drug

[Properties]
  Formula: C14H15N3O5
  Exact mass: 305.1012
  Mol weight: 305.29

[Efficacy]
  Antiparkinsonian, Antidyskinetic, COMT inhibitor

[Diseases]
  Parkinson disease

[Targets]
  COMT

[Pathways of the targets]
  Dopaminergic synapse (hsa04728)

[Interactions]
  CYP inhibition: CYP2C9
  Enzyme inhibition: COMT

[Class]
  Neuropsychiatric agent
  DG01497  Catechol O-methyltransferase inhibitor
  DG01967  Antiparkinson agent
  DG02909  COMT inhibitor
  Metabolizing enzyme inhibitor
  DG01643  CYP2C9 inhibitor

Name of this drug: Entacapone (JP18/USP/INN)
KEGG drug D00781
Also called: Comtan (TN)

[Classification]
  Anatomical Therapeutic Chemical (ATC) classification > N NERVOUS SYSTEM > N04 ANTI-PARKINSON DRUGS > N04B DOPAMINERGIC AGENTS > N04BX Other dopaminergic agents > N04BX02 Entacapone
  USP drug classification > Antiparkinson Agents > Antiparkinson Agents, Other > Entacapone
  Therapeutic category of drugs in Japan > 1  Agents affecting nervous system and sensory organs > 11  Agents affecting central nervous system > 116  Antiparkinsonian agents > 1169  Others
  Drug groups > Neuropsychiatric agent > DG01497  Catechol O-methyltransferase inhibitor
  Drug groups > Neuropsychiatric agent > DG01967  Antiparkinson agent > DG02909  COMT inhibitor
  Drug groups > Metabolizing enzyme inhibitor > DG01643  CYP2C9 inhibitor
  Drug classes > Neuropsychiatric agent > DG01967  Antiparkinson agent
  Target-based classification of drugs > Enzymes > Transferases (EC2) > Methyltransferases > COMT
  Drugs listed in the Japanese Pharmacopoeia > Chemicals
  New drug approvals in the USA [br08319.html] > New molecular entities and new therapeutic biological products
  New drug approvals in Europe [br08329.html] > European public assessment reports (EPAR) authorised medicine
  New drug approvals in Japan [br08318.html] > Drugs with new active ingredients
  New drug approvals in the USA, Europe and Japan [br08328.html] > Approval dates by FDA, EMA and PMDA
  Drug metabolizing enzymes and transporters [br08309.html] > Drug metabolizing enzymes

[Comment]
  Nitrocactechols
  Same as: C07943
  Therapeutic category: 1169
  ATC code: N04BX02
  Product: D00781<JP/US>
  Product (mixture): D10293<JP/US>

[Cross-references]
  CAS: 130929-57-6
  PubChem: 7847846
  PDB-CCD: PD9[PDBj]
  LigandBox: D00781
  NIKKAJI: J506.416C
